SNRPD2: pathway-derived functional interactions
Reactome functional interaction network. Organism: Homo sapiens.

- SNRPD2 acts on [catalysis, same complex, shared input] ACIN1, AQR, BCAS2, BUD13, BUD31, C9ORF78, CACTIN, CASC3, CCAR1, CCDC12, CDC40, CDC5L, CHERP, CRNKL1, CTNNBL1, CWC15, CWC22, CWC25, CWC27, CWF19L2, DDX41, DDX42, DDX46, DHX16, DHX35, DHX38, DHX8, DNAJC8, EIF4A3, FAM32A, FAM50A, GCFC2, GPATCH1, GPKOW, HSPA8, ISY1, LENG1, MAGOH, MAGOHB, MFAP1, NKAP, NSRP1, PHF5A, PLRG1, PNN, PPIE, PPIG, PPIL1, PPIL2, PPIL3, PPIL4, PPP1R8, PPWD1, PRCC, PRKRIP1, PRPF18, PRPF19, PRPF38A, PUF60, RBM17, RBM22, RBM5, RBM8A, RBMX2, RNF113A, RNPS1, SAP18, SDE2, SF3A1, SF3A2, SF3A3, SF3B1, SF3B2, SF3B3, SF3B4, SF3B5, SF3B6, SLU7, SMNDC1, SNIP1, SNRPA1, SNRPB2, SNRPN, SNW1, STEEP1, SYF2, TCERG1, TFIP11, U2SURP, UBL5, UPF3B, WBP4, WDR70, XAB2, YJU2, ZMAT2, ZNF830.
- SNRPD2 acts on and is acted on by [catalysis, same complex, shared input] DDX5, DHX15, DHX9, FUS, GTF2F1, GTF2F2, HNRNPA1, HNRNPA2B1, HNRNPA3, HNRNPC, HNRNPD, HNRNPF, HNRNPH1, HNRNPH2, HNRNPK, HNRNPL, HNRNPM, HNRNPR, HNRNPU, HTATSF1, LUC7L3, NCBP1, NCBP2, PCBP1, PCBP2, POLR2A, POLR2B, POLR2C, POLR2D, POLR2E, POLR2F, POLR2G, POLR2H, POLR2I, POLR2J, POLR2K, POLR2L, PQBP1, PRPF40A, PTBP1, RBM10, RBM25, RBM39, RBM7, RBMX, SF1, SNRNP70, SNRPA, SNRPB, SNRPC, SNRPD1, SNRPD3, SNRPE, SNRPF, SNRPG, SRRM2, SRRT, SRSF1, SRSF10, SRSF11, SRSF12, SRSF2, SRSF3, SRSF4, SRSF5, SRSF6, SRSF7, SRSF8, SRSF9, SUGP1, TRA2B, U2AF1, U2AF1L4, U2AF2, WBP11, YBX1.
- SNRPD2 is acted on by [activation] AAAS, NDC1, NUP107, NUP133, NUP153, NUP155, NUP160, NUP188, NUP205, NUP210, NUP214, NUP35, NUP37, NUP42, NUP43, NUP50, NUP54, NUP58, NUP62, NUP85, NUP88, NUP93, NUP98, POM121, POM121C, RAE1, RANBP2, SEC13, SEH1L, TPR.
- SNRPD2 is acted on by [catalysis] CLNS1A, PRMT5, TGS1, WDR77.
- SNRPD2 is functionally linked, without direction, to [same complex, shared input] ALYREF, DDX20, DDX23, DDX39B, EFTUD2, GEMIN2, GEMIN4, GEMIN5, GEMIN6, GEMIN7, GEMIN8, IK, LSM2, LSM3, LSM4, LSM5, LSM6, LSM7, LSM8, MTREX, PDCD7, PPIH, PRP4K, PRPF3, PRPF31, PRPF4, PRPF6, PRPF8, RBM42, RNPC3, SART1, SMN1, SMU1, SNRNP200, SNRNP25, SNRNP27, SNRNP35, SNRNP40, SNRNP48, SNU13, SNUPN, SRRM1, TXNL4A, USP39, ZCRB1, ZMAT5, ZRSR2.
- SNRPD2 is functionally linked, without direction, to [same complex] CD2BP2, CLP1, CPSF1, CPSF2, CPSF3, CPSF4, CPSF6, CPSF7, CSTF1, CSTF2, CSTF2T, CSTF3, ELAVL1, ELAVL2, FIP1L1, HNRNPA0, HNRNPUL1, NUDT21, PABPN1, PAPOLA, PCF11, SYMPK, WDR33.